Organism: Homo sapiens

Components:
- SRSF2 (Serine/arginine-rich splicing factor 2, UniProt Q01130)
- RNA URS0000036ECA_9606

Evidence: biological system reconstruction evidence based on inference from background scientific knowledge used in manual assertion (ECO:0005547)
References: PMID 42068976, PMID 24535405, PMID 29858584

Complex: HOTSCRAMBL-SRSF2 splicing regulatory complex
Complex Portal accession: CPX-26798
Also called: HOTSCRAMBL-directed SRSF2 spliceosome module; SRSF2-HOTSCRAMBL ribonucleoprotein complex

Ribonucleoprotein (RNP) complex which regulates pre-mRNA splicing by modulating SRSF2 RNA-binding activity and splice site selection. It acts as a post-transcriptional regulator of gene expression programs in hematopoietic stem and progenitor cells, controlling alternative splicing of key developmental regulators at the HOXA locus, including HOXA9 (ENSG00000078399). HOTSCRAMBL, a long non-coding RNA transcribed antisense at the HOXA locus between HOXA7 (ENSG00000122592) and HOXA9, acts as a regulatory RNA scaffold that promotes or stabilises the association of SRSF2 with target transcripts. This interaction enhances recruitment and/or retention of SRSF2 on specific pre-mRNAs, facilitating exon inclusion and transcript-specific alternative splicing. Dysregulation of this RNP complex impacts splicing programmes associated with hematopoietic gene expression, including modulation of HOXA9 transcript processing. Aberrant activity of the complex may contribute to pathogenic gene expression signatures observed in haematological malignancies such as acute myeloid leukaemia, where altered HOXA9 expression and splicing are linked to impaired differentiation and leukemic transformation.

Properties: HOTSCRAMBL most likely interacts with the RNA recognition motif (RRM) of SRSF2.

Gene Ontology: regulation of alternative mRNA splicing, via spliceosome (GO:0000381); nucleus (GO:0005634); pre-mRNA binding (GO:0036002)